Phlorhizin
Rattus norvegicus, Comparative Toxicogenomics Database, MeSH D010695

Phlorhizin results in decreased phosphorylation of protein:
- Myl9 (PMID 17272349)

Phlorhizin results in decreased activity of protein:
- Slc5a1 (PMID 12663055)

Interactions in context:
- Phlorhizin inhibits the reaction [Streptozocin results in increased expression of CHRM2 mRNA] (PMID 18715473)
- Phlorhizin inhibits the reaction [Streptozocin results in increased expression of CHRM2 protein] (PMID 18715473)
- Phlorhizin inhibits the reaction [Streptozocin results in increased expression of G6PC1 mRNA] (PMID 12446591)
- [Phlorhizin results in decreased activity of SLC5A1 protein] which results in decreased uptake of spiraeoside (PMID 12663055)

Effects on cell and tissue processes:
- Phlorhizin affects the reaction [Paraquat results in increased cell death], in Dopaminergic Neurons, Cell Line, Transformed (PMID 27324791)
- Phlorhizin affects glomerular filtration, in Kidney Glomerulus (PMID 1829330)
- Phlorhizin results in decreased positive regulation of intestinal absorption, in Jejunum (PMID 12663055)
- [Phlorhizin results in decreased positive regulation of intestinal absorption] which results in increased uptake of spiraeoside, in Jejunum (PMID 12663055)
